# Cytochrome c oxidase, cbb3-type
KEGG module M00156
Class: Pathway modules > Energy metabolism > ATP synthesis

[Required orthologs, block by block]
1) complex of [[complex of cytochrome c oxidase cbb3-type subunit I (ccoN, K00404) + cytochrome c oxidase cbb3-type subunit II (ccoO, K00405)] or cytochrome c oxidase cbb3-type subunit I/II (ccoNO, K15862)] + cytochrome c oxidase cbb3-type subunit IV (ccoQ, K00407) + cytochrome c oxidase cbb3-type subunit III (ccoP, K00406)

[Logical definition]
((K00404+K00405,K15862)+K00407+K00406)

[Compounds]
* Oxygen (C00007)
* Ferrocytochrome c (C00126)
* H+ (C00080)
* Ferricytochrome c (C00125)
* H2O (C00001)

[Organisms with the complete set]
* 2623 genomes: Bacteria 2595, Other 28
* Including Plesiomonas shigelloides, Gallaecimonas kandeliae, Stenotrophomonas acidaminiphila, Pseudoxanthomonas suwonensis 11-1, Pseudoxanthomonas suwonensis J1, Pseudoxanthomonas spadix

[Pathways]
* Oxidative phosphorylation (map00190)
* Metabolic pathways (map01100)
